hydrogen oxidation II (aerobic, NAD)

Organisms with evidence: Caldanaerobacter subterraneus subsp. tengcongensis, Cupriavidus necator, Synechocystis sp. PCC 6803
Source: MetaCyc

Identifier: PWY-5382
Pathway class: Hydrogen Oxidation
Expected taxonomic range: Bacteria

Reaction steps:
1. NAD+ + H2 <=> NADH + H+ (EC 1.12.1.2; HYDROGEN-DEHYDROGENASE-RXN)
   enzyme: hydrogen dehydrogenase [Caldanaerobacter subterraneus], encoded by hydD (Q8RBD0) + hydB (Q8RBC9) + hydA (Q8RBC8); cofactors: FMN
   enzyme: hydrogenase [Cupriavidus necator], encoded by hoxY (PHG090) + hoxH (PHG091) + hoxU (PHG089) + hoxF (PHG088); cofactors: a [3Fe-3S] iron-sulfur cluster, a [2Fe-2S] iron-sulfur cluster, a [4Fe-4S] iron-sulfur cluster, FMN; inhibited by Na+, Cu2+, Cd2+, Hg2+, sodium chloride, p-chloromercuribenzoate (competitive); located in cytosol
   enzyme: hydrogenase [Synechocystis sp. PCC 6803], encoded by hoxU (P74022) + hoxF (P74024) + hoxH (P74018) + hoxY (P74021), hoxE
   enzyme: hydrogenase [Caldanaerobacter subterraneus], encoded by hydC

Genes (9): hydD, hydB, hydA, hoxY, hoxH, hoxU, hoxF, hoxE, hydC
